Identification and biosynthetic pathway of RvD2 and RvD5
Human macrophages differentially produce specific resolvin or leukotriene signals that depend on bacterial pathogenicity. Oliver Werz, et al. Nat Commun. 2018;9:59. PMC5754355, Fig. 1

Identification and biosynthetic pathway of RvD2 and RvD5. a Human M1 and M2 (5 × 106 cells/ml PBS + Ca/Mg) were incubated for 90 min with E. coli (O6:K2:H1; ratio 1:50) at 37 °C. Lipid mediators were isolated by SPE and analyzed by LC–MS–MS. Representative MRM and MS–MS of RvD2 and RvD5 from n = 7. b Biosynthetic pathway of RvD2 and RvD5 from DHA

Text mining of the figure suggests these Homo sapiens genes: IGLL1, ALOX5
